Target: PDE1A
Organism: Homo sapiens
Identifier: P54750
Protein name: Dual specificity calcium/calmodulin-dependent 3',5'-cyclic nucleotide phosphodiesterase 1A

Regulation collected from pathway and interaction resources:
CALM1 (Calmodulin-1) activates PDE1A [CA1, CellTalkDB, Cui2007, Fantom5, Guide2Pharma, HPRD, Wang, iTALK; PMID 3021730, 23456740, 12135876]
CALM2 (Calmodulin-2) activates PDE1A [CA1, CellTalkDB, Cui2007, Fantom5, Guide2Pharma, Wang, iTALK, scConnect; PMID 3021730, 32196115]
CALM3 (Calmodulin-3) activates PDE1A [CA1, CellTalkDB, Cui2007, Fantom5, Guide2Pharma, Wang, iTALK; PMID 3021730, 23456740]
Signalling regulators without a cited paper, each activates PDE1A: CALML3, CALML5 [Wang]; CALML6 [KEGG, Wang]; GNB3 [KEGG]
AR (Androgen receptor) regulates transcription of PDE1A [HTRIdb; PMID 20610535]
FOXP3 (Forkhead box protein P3) regulates transcription of PDE1A [HTRIdb; PMID 20554955]

Intercellular roles and location: intracellular